Pathway figure: Regulation of induction and vesicle nucleation
Paper: The molecular machinery of autophagy: unanswered questions. Daniel J. Klionsky. J Cell Sci. ;118(Pt 1):7-18. PMC1828869, F2
Automatic matches of the figure's words to Homo sapiens gene names (unchecked): ATG13, ATG14, PDK1, PTEN, RHEB, TSC1, TSC2

Caption: Regulation of induction and vesicle nucleation. The regulation of autophagy has been characterized in studies of yeast and mammalian cells. (A) In yeast, a class III PI 3-K is required for autophagic activity and may function at the pre-autophagosomal membrane. A putative complex consisting of Atg1 kinase and several other proteins characterized as being required primarily for autophagy (in purple) or the Cvt pathway (in green) may be a downstream effector of Tor kinase to regulate the type of pathway that operates, depending on the nutritional conditions or other signals. Autophagy in yeast is primarily a starvation response; Tor, along with other regulatory components not shown (including PKA), responds to nutrient levels. In nutrient-rich conditions, Atg1 and Atg13 are more highly phosphorylated and have a lower affinity for each other; during starvation the two proteins are partially dephosphorylated. The PI 3-K complex I, consisting of Vps15, Vps34, Atg6/Vps30 and Atg14, is required for both the Cvt pathway and autophagy. (B) In mammalian cells, a class I PI 3-K is stimulated in response to the binding of a ligand to a receptor such as the insulin receptor (InR). PtdIns(3,4)P2 and PtdIns(3,4,5)P3 generated at the plasma membrane allow the binding and activation of 3-phosphoinositide-dependent protein kinase 1 (PDK1) and Akt/PKB, whereas PTEN antagonizes this pathway through its 3′-phosphoinositide phosphatase activity. Akt inhibits the GTPase-activating protein complex TSC1-TSC2, resulting in the stabilization of RhebGTP, which activates Tor, resulting in the inhibition of autophagy. Both Tor and PDK1 stimulate p70S6 kinase (p70S6k). The downregulation of p70S6k activity in starvation conditions (when Tor is inhibited) might prevent excessive autophagy (). It is also possible that p70S6k indirectly inhibits Tor by interfering with activation of the class I PI 3-K, as suggested by studies in mammalian cells (). In nutrient-rich conditions, activation of p70S6k should inhibit PI 3-K, allowing a low level of autophagy for homeostatic purposes, whereas in starvation conditions the eventual inactivation of p70S6k should allow activation of PI 3-K to prevent excessive autophagy. The class III PI 3-K serves a stimulatory role possibly similar to that of the yeast enzyme complex.
